4-(Methylnitrosamino)-1-(3-pyridyl)-1-butanol + UDP-glucuronate <=> 4-(Methylnitrosamino)-1-(3-pyridyl)-1-butanol glucuronide + UDP
KEGG reaction R09426

## Equation
4-(Methylnitrosamino)-1-(3-pyridyl)-1-butanol + UDP-glucuronate <=> 4-(Methylnitrosamino)-1-(3-pyridyl)-1-butanol glucuronide + UDP

## Compounds
UDP (C00015, C9H14N2O12P2)
UDP-glucuronate (C00167, C15H22N2O18P2)
4-(Methylnitrosamino)-1-(3-pyridyl)-1-butanol (C19574, C10H15N3O2)
4-(Methylnitrosamino)-1-(3-pyridyl)-1-butanol glucuronide (C19605, C16H23N3O8)

## Substrate-product pairs
UDP / UDP-glucuronate (RC00005)
4-(Methylnitrosamino)-1-(3-pyridyl)-1-butanol / 4-(Methylnitrosamino)-1-(3-pyridyl)-1-butanol glucuronide (RC00397)

## Pathways
Metabolism of xenobiotics by cytochrome P450 (map00980)

## Enzymes
glucuronosyltransferase (EC 2.4.1.17)

## Orthologs
glucuronosyltransferase (UGT, K00699): human UGT2B11, UGT2A1, UGT2B28, UGT1A10, UGT1A8, UGT1A7, UGT1A6, UGT1A5, UGT1A9, UGT1A4, UGT1A1, UGT1A3, UGT2A2, UGT2B4, UGT2B7, UGT2B10, UGT2B15, UGT2B17, UGT2A3

## Comment
UGT1A9, UGT2B7, UGT2B17
